Lytic Viral Replication and Co-Infections in the Oncogenesis and Immune Control of the Epstein–Barr Virus
Roles of Lytic Viral Replication and Co-Infections in the Oncogenesis and Immune Control of the Epstein–Barr Virus. Yun Deng, et al. Cancers (Basel). 2021 May;13(9):2275. PMC8126045, F1

Signaling pathways involved in genetic predispositions that abolish the function of cytotoxic lymphocytes against EBV-infected cells. The graph summarizes genetic mutations that predispose for EBV-associated diseases: MAGT1 and ITK can both mediate the T cell activation by regulating PLCγ1. This pathway is further regulated by RASGRP1, which is the main activator for the Ras/MAPK signaling pathway for T and NK cell activation. In addition, MAGT1 also interacts with NKG2D to regulate the cytotoxic effector function of CD8+ T cells and NK cells. By engaging the receptors for 2B4 and NTB-A, they facilitate the NFκB signaling pathway through the interaction with the SAP adaptor protein. Similar for CD27, the engagement of CD70 leads to the activation of NF-κB and c-Fos/c-Jun pathways. Recent studies have also shown HLA-DR15 and CD16 as genetic risk factors for attenuated EBV immune control but the underlying mechanisms remain to be further investigated.

Text mining of the figure suggests these Homo sapiens genes: MAGT1, PLCG1, ITK, RASGRP1, CD48, CD70, CD27
